Triosephosphate isomerase (gene TPIA, UniProt Q2GGH7, HMDBP13292); also called TIM, TPI, Triose-phosphate isomerase

Organism: Ehrlichia chaffeensis str. Arkansas
EC: 5.3.1.1
Specific function: Involved in the gluconeogenesis. Catalyzes stereospecifically the conversion of dihydroxyacetone phosphate (DHAP) to D-glyceraldehyde-3-phosphate (G3P).
Domains: TIM (PF00121)

Reactions
Glyceraldehyde 3-phosphate = Dihydroxyacetone phosphate (experimental data; R01015)

Pathways
Biosynthesis of amino acids (map01230); Biosynthesis of secondary metabolites (map01110); Carbon metabolism (map01200); Fructose and mannose metabolism (map00051); gluconeogenesis; glycolysis; Glycolysis / Gluconeogenesis (map00010); Inositol phosphate metabolism (map00562); Microbial metabolism in diverse environments (map01120)

Gene Ontology
Biological process: gluconeogenesis; glycolysis
Cellular component: cytoplasm
Molecular function: triose-phosphate isomerase activity

References
PMID 16482227